SynGO synapse annotation of Ube2i
GO-CAM causal activity model. Organism: Mus musculus.
Rationale: "Next, we studied the localization of Ubc9 in primary neurons with synaptic markers. We co-stained hippocampal neurons with Ubc9 and PSD95 or synaptophysin. We found that Ubc9 partially colocalizes with both pre- and postsynaptic markers, indicating that not only SUMO2/3 but also Ubc9 may be present at the synapse (Figure 2). Quantitative analysis indicated a medium-high colocalization rate for Ubc9 and PSD95 and a low colocalization rate for Ubc9 and synaptophysin (Figures 2I,J). To determine whether Ubc9 co-stains with pre- and postsynaptic markers together with SUMO proteins, we first studied, with two different antibodies, whether SUMO1 could also partially localize with PSD95 and synaptophysin. Similarly to SUMO2/3, we found that SUMO1 is predominately a nuclear protein that partially localizes with the two synaptic markers (Supplementary Figures S6-S8). Quantitative analysis of the colocalization of SUMO1 with PSD95 and synaptophysin indicated a lower colocalization rate compared to SUMO2/3 (Supplementary Figures S7I,J and Table 1). Like SUMO2/3, also SUMO1 partially colocalized with PSD95 and synaptophysin independently of mitochondria (Supplementary Figure S9). We next used another antibody against Ubc9, raised in goat, to determine whether SUMO proteins localized with Ubc9 at PSD95 and synaptophysin positive loci. We confirmed that Ubc9 localizes with both PSD95 and synaptophysin, and it partially does so with SUMO2/3 and SUMO1 (Figures 3, 4)." "To determine whether Ubc9 co-stains with pre- and postsynaptic markers together with SUMO proteins, we first studied, with two different antibodies, whether SUMO1 could also partially localize with PSD95 and synaptophysin. Similarly to SUMO2/3, we found that SUMO1 is predominately a nuclear protein that partially localizes with the two synaptic markers (Supplementary Figures S6-S8). Quantitative analysis of the colocalization of SUMO1 with PSD95 and synaptophysin indicated a lower colocalization rate compared to SUMO2/3 (Supplementary Figures S7I,J and Table 1). Like SUMO2/3, also SUMO1 partially colocalized with PSD95 and synaptophysin independently of mitochondria (Supplementary Figure S9). We next used another antibody against Ubc9, raised in goat, to determine whether SUMO proteins localized with Ubc9 at PSD95 and synaptophysin positive loci. We confirmed that Ubc9 localizes with both PSD95 and synaptophysin, and it partially does so with SUMO2/3 and SUMO1 (Figures 3, 4).". Experimental description: M&M: "Primary Cultures - Hippocampal neurons were prepared from two-day-old CD1 mice as described (Restelli et al., 2010)." antibody: SUMO2/3 (4 μg/mL Abcam, #196278. Immunogen: recombinant full length protein corresponding to Human Sumo 2 amino acids 2-95) SUMO2/3 (4 μg/mL Cell Signaling, #18H8. Immunogen: synthetic peptide from the amino terminus of human SUMO2/3 with epitope centered at aminoacid 7) PSD95 (4 μg/mL NeuroMab clone K28/43) synaptophysin (4 μg/mL Sigma, #S5768) Ubc9 (2 μg/mL Abcam, ab21193) Ubc9 (4 μg/mL Abcam, ab33044) SUMO Antibody Production: "Custom SUMO 1 and SUMO2 antibody were made as previously described (Matsuzaki et al., 2015). Briefly, a peptide corresponding to SUMO1 N-terminal residues C-terminus residues 73-97 (IADNHTPKELGMEEEDVIEVYQEQT) and a peptide corresponding to SUMO2 N-terminal residues 3-24 (EEKPKEGVKTENDHINLKVAGQ) were chemically synthesized and used for polyclonal antibody generation in rabbits. The antigen used to raise the SUMO2 polyclonal antibody differs from SUMO3 by only 2 amino acids and likely recognizes SUMO3 as well."
Gene products: Ube2i

Annotated activities:
1. activity of Ube2i [cell-based assay, immunodetection assay, super-resolution microscopy: PMID 31749687]
   occurs in: postsynaptic cytosol (part of glutamatergic synapse (part of hippocampal formation)) [PMID 31749687]